EC 3.4.21.21: coagulation factor VIIa (BRENDA) (part 4 of 5)
Reaction: Selective cleavage of Arg-/-Ile bond in factor X to form factor Xa

Franchini, M.; Manzato, F.; Salvagno, G.L.; Lippi, G. Potential role of recombinant activated factor VII for the treatment of severe bleeding associated with disseminated intravascular coagulation: a systematic review (2007), Blood Coagul. Fibrinolysis, 18, 589-593.
Organisms: Homo sapiens
Natural substrates and products: thrombinogen + H2O -> thrombin + ?
Post-translational modification: proteolytic modification (factor VII is activated by thrombin)
Application: medicine (the recombinant enzyme is useful as hemostatic agent in the treatment of hemorrhage in hemophiliacs with inhibitors, and in use as hemostatic agent in severe bleeding unresponsive to standard treatment, associated with disseminated intravascular coagulation, clinical trials, mode of action, overview)
Names used: activated factor VII; FVIIa

Taketomi, T.; Szlam, F.; Bader, S.O.; Sheppard, C.A.; Levy, J.H.; Tanaka, K.A. Effects of recombinant activated factor VII on thrombin-mediated feedback activation of coagulation (2008), Blood Coagul. Fibrinolysis, 19, 135-141.
Organisms: Homo sapiens
Natural substrates and products: thrombinogen + H2O -> thrombin + ? (antifibrinolytic effect of the enzyme in relation to the activity of thrombin, regulation, overview)
Substrates and products: thrombinogen + H2O -> thrombin + ?
Metals and ions: Ca2+
Post-translational modification: proteolytic modification (factor VII is activated by thrombin)
Temperature optimum: 37 °C (assay at)
Names used: activated factor VII; FIIa

Olsen, O.H.; Persson, E. Cofactor-induced and mutational activity enhancement of coagulation factor VIIa (2008), Cell. Mol. Life Sci., 65, 953-963.
Organisms: Homo sapiens
Natural substrates and products: factor IX + H2O -> factor IXa + ?; Factor X + H2O -> Factor Xa + ?
Substrates and products: structure-function relationship, the enzyme forms a complex with the cell surface receptor tissue factor TF required for attaining its catalytically competent conformation, Asp338 is a catalytically important residue
Metals and ions: Ca2+ (activates)
Activators (+): enzyme activation involves residue 343, mechanisms, overview; tissue factor TF (TF-induced allosteric activation of FVIIa, binding structure, overview); vitamin K (dependent on)
Localisation: extracellular; membrane (the major function of the enzyme's Gla domain is to attach FVIIa to membranes, i.e. to add binding energy to the interaction with membrane-associated tissue factor)
Post-translational modification: proteolytic modification (zymogen FVII is converted to the activated form by proteolytic cleavage of the Arg152{15}-Ile153{16} peptide bond, zymogen factor VII is activated by thrombin)
Variants: K337A (site-directed mutagenesis, the mutant shows increased activity compared to the wild-type enzyme); construction of FVIIa analogues with a stabilized activation domain and N-terminal insertion; P10Q (site-directed mutagenesis, the mutant shows 2fold enhancement in membrane binding affinity over wild-type FVIIa); P10Q/K32E (site-directed mutagenesis, the mutant shows 27fold enhancement in membrane binding affinity over wild-type FVIIa, the double mutant displays a significantly improved procoagulant effect in haemophilic blood); P10Q/K32E/D33F/A34E (site-directed mutagenesis, the mutant shows 150-300fold enhancement in membrane binding affinity over wild-type FVIIa); V158D/E296V/M298Q (site-directed mutagenesis, FVIIa analogues with a stabilized activation domain and N-terminal insertion, the mutant shows increased activity compared to the wild-type enzyme)
Subunits: structure-function relationship, overview
Application: medicine (recombinant FVIIa constitutes an efficient substitution therapy for treatment of patients with haemophilia A and haemophilia B which lack or have dysfunctional FVIII and FIX, respectively, pharmacological mechanism of action of FVIIa, overview)
Names used: FVIIa; the enzyme is a member of the trypsin family of serine proteases

Colognesi, I.; Pasquali, V.; Foa, A.; Renzi, P.; Bernardi, F.; Bertolucci, C.; Pinotti, M. Temporal variations of coagulation factor VII activity in mice are influenced by lighting regime (2007), Chronobiol. Int., 24, 305-313.
Organisms: Mus musculus
Protein: male C75BL/6J mice
Natural substrates and products: enzyme blood coagulation activity is regulated in the circadian clock machinery, overview
Substrates and products: methanesulfonyl-D-CHA-Gly-Arg-4-amido-4-methylcoumarin + H2O -> ?
Specific activity: enzyme activity in the circadian clock machinery, overview
Localisation: extracellular
Source tissue: plasma
Names used: coagulation factor VII; FVII

Bjelke, J.R.; Persson, E.; Rasmussen, H.B.; Kragelund, B.B.; Olsen, O.H. A loop of coagulation factor VIIa influencing macromolecular substrate specificity (2007), FEBS Lett., 581, 71-76.
Organisms: Homo sapiens
Natural substrates and products: factor IX + H2O -> factor IXa + ?; Factor X + H2O -> Factor Xa + ?
Substrates and products: benzyloxycarbonyl-D-Arg-Gly-Arg-4-nitroanilide + H2O -> ? (chromogenic S-2765); D-Ile-Pro-Arg-4-nitroanilide + H2O -> D-Ile-Pro-Arg + 4-nitroaniline (chromogenic substrate S-2288); Factor X + H2O -> Factor Xa + ? (macromolecular substrate interactions at exosites, sites within the FVIIa-TF complex distant from the active site of FVIIa, determine affinity and specificity in the productive recognition of FX); a loop of factor VIIa influences the macromolecular substrate specificity, overview
Metals and ions: Ca2+ (binding structure)
Activators (+): tissue factor (TF, complex formation with factor VIIa, structure, overview)
Inhibitors (-): antithrombin
Specific activity: substrate specificity of wild-type and mutant enzymes
Variants: E154R (site-directed mutagenesis, activity and active site structure in comparison to the wild-type); E296R (site-directed mutagenesis, activity and active site structure in comparison to the wild-type); K192Q (site-directed mutagenesis, activity and active site structure in comparison to the wild-type); K341Q (site-directed mutagenesis, activity and active site structure in comparison to the wild-type); M156K (site-directed mutagenesis, activity and active site structure in comparison to the wild-type); M156Q (site-directed mutagenesis, activity and active site structure in comparison to the wild-type); M298K (site-directed mutagenesis, activity and active site structure in comparison to the wild-type); M298Q (site-directed mutagenesis, activity and active site structure in comparison to the wild-type); Q143R (site-directed mutagenesis, activity and active site structure in comparison to the wild-type); Q176G (site-directed mutagenesis, activity and active site structure in comparison to the wild-type); Q286R (site-directed mutagenesis, activity and active site structure in comparison to the wild-type); Q40G (site-directed mutagenesis, activity and active site structure in comparison to the wild-type); T151Q (site-directed mutagenesis, activity and active site structure in comparison to the wild-type); T293Q (site-directed mutagenesis, activity and active site structure in comparison to the wild-type); V158E (site-directed mutagenesis, activity and active site structure in comparison to the wild-type); V21E (site-directed mutagenesis, activity and active site structure in comparison to the wild-type)
pH optimum: 7.4 (assay at)
Temperature optimum: 22 °C (assay at room temperature)
Names used: FVIIa

Bosinski, T.J.; El Solh, A.A. Recombinant factor VIIa, its clinical properties, and the tissue factor pathway of coagulation (2006), Mini Rev. Med. Chem., 6, 1111-1117.
Organisms: Homo sapiens
Natural substrates and products: Factor X + H2O -> Factor Xa + ? (the enzyme is involved in the coagulation cascade, pathways, overview)
Substrates and products: Factor X + H2O -> Factor Xa + ?
Metals and ions: Ca2+ (one FVIIa molecule binds 8 Ca2+ in the epidermal growth factor-like and the gamma-carboxyglutamic acid-rich domains)
Activators (+): vitamin K (dependent on, activation cycle, overview)
Post-translational modification: glycoprotein (N-glycosylation at Asp145 and Asp322, and O-glycosylation); proteolytic modification (zymogen factor VII is activated by thrombin)
Subunits: x * 50000, zymogen FVII, SDS-PAGE
Molecular weight: 50000 Da (x * 50000, zymogen FVII, SDS-PAGE)
Cloning: genetic localization at 13q34, cloning from a liver gene library, expression in BHK cells with secretion to the medium
Purification: recombinant FVII zymogen from BHK cell medium
Application: medicine (the enzyme is clinically used to treat hemophilia, clinical trials, overview)
Names used: factor VIIa; FVIIa; vitamin K dependent clotting factor

Ahamed, J.; Versteeg, H.H.; Kerver, M.; Chen, V.M.; Mueller, B.M.; Hogg, P.J.; Ruf, W. Disulfide isomerization switches tissue factor from coagulation to cell signaling (2006), Proc. Natl. Acad. Sci. USA, 103, 13932-13937.
Organisms: Homo sapiens
Natural substrates and products: cell-surface tissue factor TF binds the serine protease factor VIIa to activate coagulation or, alternatively, to trigger signaling through the G protein-coupled, protease-activated receptor 2 relevant to inflammation and angiogenesis, TF-VIIa-mediated coagulation and cell signaling involve distinct cellular pools of TF, regulation, overview
Metals and ions: Ca2+
Activators (+): tissue factor (cell-surface tissue factor TF binds the serine protease factor VIIa to activate coagulation or, alternatively, to trigger signaling through the G protein-coupled, protease-activated receptor 2 relevant to inflammation and angiogenesis, extracellular Cys186-Cys209 disulfide bond of TF is critical for coagulation, overview, mutant TF C209A with an unpaired Cys186 retains TF-VIIa signaling activity, and it has reduced affinity for VIIa, regulation, overview)

Olsen, O.H.; Rand, K.D.; Östergaard, H.; Persson, E. A combined structural dynamics approach identifies a putative switch in factor VIIa employed by tissue factor to initiate blood coagulation (2007), Protein Sci., 16, 671-682.
Organisms: Homo sapiens
Activators (+): tissue factor (required to attain full catalytic competency and to initiate blood coagulation, mechanism of TF allosterical activation of FVIIa, structural dynamics approach that combines molecular dynamics simulations and hydrogen/deuterium exchange mass spectrometry on free and TF-bound FVIIa, TF structures involved are activation loop 3 residues 365-374/216-225 of the so-called activation domain and the 170-loop residues 313-322/170A-175, overview)
Post-translational modification: glycoprotein (N-glycosylation at Asn322, rapid deglycosylation by PNGase F)
Subunits: structure modeling, overview
Names used: factor VIIa; FVIIa

Ohkubo, Y.Z.; Tajkhorshid, E. Distinct structural and adhesive roles of Ca2+ in membrane binding of blood coagulation factors (2008), Structure, 16, 72-81.
Organisms: Homo sapiens
Natural substrates and products: membrane binding constitutes a key process in enzymatic activation of various blood coagulation factors
Metals and ions: Ca2+ (dependent on, eight Ca2+ are bound via the Gla domain and involved in enzyme binding to the membrane with different tasks, structure and coordination, mechanism of Ca2+-mediated binding, overview)
Activators (+): vitamin K (dependent on)
Localisation: membrane (Ca2+ and the Gla domain are required for membrane binding by the enzyme, mechanism of Ca2+-mediated binding, molecular dynamics simulation of complex formation, overview)
Subunits: Ca2+ and the Gla domain are required for membrane binding by the enzyme involving residues R9, R15, K18, R28, K32, R36, and K38, molecular dynamics simulation of complex formation, structure, overview
Names used: FVIIa

Karatela, R.A.; Sainani, G.S. Interrelationship between coagulation factor VII and obesity in diabetes mellitus (type 2) (2009), Diabetes Res. Clin. Pract., 84, e41-e44.
Organisms: Homo sapiens
Names used: coagulation factor VII; coagulation FVII; FVII

Fenaille, F.; Groseil, C.; Ramon, C.; Riande, S.; Siret, L.; Chtourou, S.; Bihoreau, N. Mass spectrometric characterization of N- and O-glycans of plasma-derived coagulation factor VII (2008), Glycoconj. J., 25, 827-842.
Organisms: Homo sapiens
Source tissue: blood; plasma
Post-translational modification: glycoprotein (modified on two sites by diantennary, disialylated non-fucosylated (A2S2) glycans); FVII undergoes many posttranslational modifications such as gamma-carboxylation, N- and O-glycosylation, beta-hydroxylation
Molecular weight: 45530 Da (fully de-N-glycosylated protein, studied by MALDI-TOF mass spectrometry); 46070 Da (calculated from the amino acid sequence and considering 12 disulfide bridges); 50100 Da (native FVIIa, studied by MALDI-TOF mass spectrometry)
Names used: coagulation factor VII; Factor VII; FVII; FVIIa

Xu, H.; Noria, F.; Sandoval-Cooper, M.J.; Menchen, H.; Donahue, D.L.; Ploplis, V.A.; Castellino, F.J. Severe deficiency of coagulation Factor VII results in spontaneous cardiac fibrosis in mice (2009), J. Pathol., 217, 362-371.
Organisms: Mus musculus
Protein: C57Bl/6 male mice
Variants: deficiency of coagulation Factor VII results in spontaneous cardiac fibrosis in mice, resulting in diastolic and systolic cardiac dysfunction
Names used: coagulation factor VII

Bolt, G.; Kristensen, C.; Steenstrup, T.D. More than one intracellular processing bottleneck delays the secretion of coagulation factor VII (2008), Thromb. Haemost., 100, 204-210.
Organisms: Homo sapiens
Cofactors: vitamin K
Localisation: endoplasmic reticulum
Post-translational modification: glycoprotein
Variants: beside wild-type FVII, FVII-N145/322Q without N-glycosylation sites or FVII-S52/60A without O-glycosylation sites
Cloning: expressed in CHO-K1 cells
Names used: coagulation factor VII; FVII

Shinagawa, K.; Ploplis, V.A.; Castellino, F.J. A severe deficiency of coagulation factor VIIa results in attenuation of the asthmatic response in mice (2009), Am. J. Physiol. Lung Cell Mol. Physiol., 296, L763-L770.
Organisms: Homo sapiens, Mus musculus
Function: malfunction (eosinophil counts in the bronchoalveolar lavage fluid of wild-type mice increases after ovalbumin challenge, a response that is diminished in comparably challenged low-expressing coagulation factor VII (FVIItTA/tTA) mice. Levels of T helper type 2 cytokines, IL-4, IL-5, and IL-13, and eosinophil-attracting chemokines, eotaxin and RANTES, are also lower in the ovalbumin-challenged low expression factor VIIa mice. Eosinophils purified from low-FVII mice undergo apoptosis at a faster rate compared with wild-type eosinophils, and eosinophil migration in response to eotaxin is reduced in eosinophils obtained from low expressing factor VIIa mice. Airway hyperresponsiveness and mucous layer thickness are reduced in ovalbumin-treated low expressing factor VIIa mice) [Mus musculus]
Application: medicine (the efficacy of recombinant factor VIIa for the reversal of anticoagulation in patients with warfarin-associated intracranial hemorrhage is described in several case reports, case series, and retrospective cohort studies. Its use may be considered for as a viable alternative treatment to standard treatment with fresh-frozen plasma. Patients should be screened for increased risk of thrombosis before administration of the drug) [Homo sapiens]
Names used: factor VIIa [Mus musculus, Homo sapiens]

Athanasiadis, G.; Esteban, E.; Gaya-Vidal, M.; Dugoujon, J.M.; Moschonas, N.; Chaabani, H.; Bissar-Tadmouri, N.; Harich, N.; Stoneking, M.; Moral, P. Different evolutionary histories of the coagulation factor VII gene in human populations? (2010), Ann. Hum. Genet., 74, 34-45.
Organisms: Homo sapiens
Function: physiological function (this study investigates the evolutionary history of F7 variation in human populations from the broader Mediterranean region and other parts of the world. Different evolutionary histories in the F7 promoter region between Mediterraneans and Amerindians are indicated)
Names used: Factor VII

Masroori, N.; Halabian, R.; Mohammadipour, M.; Roushandeh, A.M.; Rouhbakhsh, M.; Najafabadi, A.J.; Fathabad, M.E.; Salimi, M.; Shokrgozar, M.A.; Roudkenar, M.H. High-level expression of functional recombinant human coagulation factor VII in insect cells (2010), Biotechnol. Lett., 32, 803-809.
Organisms: Homo sapiens
Protein: F7 (P08709)
Source tissue: liver (liver cDNA used for cloning)
Molecular weight: 55000 Da (SDS-PAGE, recombinant fusion protein)
Cloning: expressed in Spodoptera frugiperda Sf9 cell line using the baculovirus expression system. Recombinant human FVII (rhFVII) produced in this study carries a 6x-His tag at the C-terminal
Purification: using Ni-NTA chromatography
Application: biotechnology (to overcome the defect for high-level expression of the functional recombinant coagulation FVII in Sf9 cell this method involves simultaneous expression of both human c-carboxylase and human FVII genes in the host leading to a high-level expression of functional recombinant factor VII)
Names used: FVII

Pinotti, M.; Balestra, D.; Rizzotto, L.; Maestri, I.; Pagani, F.; Bernardi, F. Rescue of coagulation factor VII function by the U1+5A snRNA (2009), Blood, 113, 6461-6464.
Organisms: Mus musculus
Substrates and products: factor X + H2O -> factor Xa
Function: malfunction (the small nuclear RNA-U1 (U1+ 5a) mediated rescue of FVII mRNA processing impaired by the 9726 + 5G to A mutation results in an appreciable secretion of functional FVII)
Names used: factor VIIa

Woodruff, S.I.; Dougherty, A.L.; Dye, J.L.; Mohrle, C.R.; Galarneau, M.R. Use of recombinant factor VIIA for control of combat-related haemorrhage (2010), Emerg. Med. J., 27, 121-124.
Organisms: Homo sapiens
Application: medicine (to assess effects of rFVIIa on survival outcomes, rFVIIa cases are matched to controls on injury severity and age. 22 battle-injured patients from the Combat Trauma Registry received rFVIIa. Over two-thirds (68%) of the rFVIIa patients survived, an identical outcome seen for a matched control group of 22 patients)
Names used: recombinant factor VIIa; rFVIIa

Persson, E.; Olsen, O.H. Activation loop 3 and the 170 loop interact in the active conformation of coagulation factor VIIa (2009), FEBS J., 276, 3099-3109.
Organisms: Homo sapiens
Protein: F7 (P08709)
Substrates and products: D-Ile-Pro-Arg-4-nitroanilide + H2O -> D-Ile-Pro-Arg + 4-nitroaniline; Factor X + H2O -> Factor Xa + ?
Inhibitors (-): 4-aminobenzamidine
Ki: 0.1 mM for 4-aminobenzamidine (wild-type + soluble tissue factor for induced allosteric activation of factor VIIa); 0.7 mM for 4-aminobenzamidine (mutant G372 + soluble tissue factor for induced allosteric activation of factor VIIa)
KM: 0.000012 mM for Factor X (mutant G372A + lipidated tissue factor for induced allosteric activation of factor VIIa, pH 7.4); 0.000015 mM for Factor X (wild-type FVIIa + lipidated tissue factor for induced allosteric activation of factor VIIa, pH 7.4); 0.0019 mM for Factor X (wild-type FVIIa + soluble tissue factor for induced allosteric activation of factor VIIa, pH 7.4); 0.003 mM for Factor X (wild-type FVIIa, pH 7.4); 0.0032 mM for Factor X (mutant G372A + soluble tissue factor for induced allosteric activation of factor VIIa, pH 7.4); 0.0054 mM for Factor X (mutant G372A, pH 7.4); 1.8 mM for D-Ile-Pro-Arg-4-nitroanilide (wild-type FVIIa + soluble tissue factor for induced allosteric activation of factor VIIa); 7.1 mM for D-Ile-Pro-Arg-4-nitroanilide (mutant G372A + soluble tissue factor for induced allosteric activation of factor VIIa, pH 7.4); 10 mM for D-Ile-Pro-Arg-4-nitroanilide (wild-type FVIIa, pH 7.4); 14 mM for D-Ile-Pro-Arg-4-nitroanilide (mutant G372A, pH 7.4)
kcat: 0.000007 s-1 for Factor X (mutant G372A, pH 7.4); 0.000049 s-1 for Factor X (wild-type FVIIa, pH 7.4); 0.00062 s-1 for Factor X (mutant G372A + soluble tissue factor for induced allosteric activation of factor VIIa, pH 7.4); 0.0021 s-1 for Factor X (mutant G372A + lipidated tissue factor for induced allosteric activation of factor VIIa, pH 7.4); 0.0027 s-1 for Factor X (wild-type FVIIa + soluble tissue factor for induced allosteric activation of factor VIIa, pH 7.4); 0.004 s-1 for Factor X (wild-type FVIIa + lipidated tissue factor for induced allosteric activation of factor VIIa, pH 7.4)
kcat/KM: 0.0012 mM-1 s-1 for Factor X (mutant G372A, pH 7.4); 0.016 mM-1 s-1 for Factor X (wild-type FVIIa, pH 7.4); 0.19 mM-1 s-1 for Factor X (mutant G372A + soluble tissue factor for induced allosteric activation of factor VIIa, pH 7.4); 1.4 mM-1 s-1 for Factor X (wild-type FVIIa + soluble tissue factor for induced allosteric activation of factor VIIa, pH 7.4); 180 mM-1 s-1 for Factor X (mutant G372A + lipidated tissue factor for induced allosteric activation of factor VIIa, pH 7.4); 270 mM-1 s-1 for Factor X (wild-type FVIIa + lipidated tissue factor for induced allosteric activation of factor VIIa)
Variants: G372A (mutant G372A, both in the free and tissue factor-bound form, exhibit reduced cleavage of factor X and of D-Ile-Pro-Arg-4-nitroanilide (kcat increased compared to wild-type), and have increased Km values compared with wild-type FVIIa. Inhibition of mutant G372A +soluble tissue factor by 4-aminobenzamidine is characterized by a seven-fold higher Ki than obtained with wild-type. Crystallographic and modelling data suggest that the most active conformation of FVIIa depends on the backbone hydrogen bond between Gly372 and Arg315 in the 170 loop. Native and active site-inhibited mutant G372A binds soluble tissue factor with the same affinity as the corresponding forms of FVIIa)
pH optimum: 7.4 (assay at)
Names used: factor VIIa

Pinotti, M.; Bertolucci, C.; Frigato, E.; Branchini, A.; Cavallari, N.; Baba, K.; Contreras-Alcantara, S.; Ehlen, C.; Bernardi, F.; Paul, K.N.; Tosini, G. Chronic sleep deprivation markedly reduces coagulation factor VII expression (2010), Haematologica, 95, 1429-1432.
Organisms: Mus musculus
Function: physiological function (chronic sleep deprivation in a mouse model reduces, in a reversible manner, the FVII expression levels and activity level, thus influencing the TF/FVIIa activation pathway efficiency)
Expression: down-regulated (seven days of a partial sleep deprivation in a mouse model reduces significantly factor VII mRNA expression)
Source tissue: plasma
Names used: Factor VII

Mei, H.; Hu, Y.; Wang, H.; Shi, W.; Deng, J.; Guo, T. Binding of EGF1 domain peptide in coagulation factor VII with tissue factor and its implications for the triggering of coagulation (2010), J. Huazhong Univ. Sci. Technol. Med. Sci., 30, 42-47.
Organisms: Homo sapiens
Natural substrates and products: factor VII interacts with tissue factor
Function: physiological function (surface plasmon resonance results show that recombinant factor VII can depress the integration of EGFP-EGF1 (fusion protein epidermal growth factor 1-enhanced green fluorescent protein) with recombinant tissue factor)
Cloning: expressed as a recombinant protein
Names used: rFVII

Beier, U.H.; Schmidt, M.L.; Hast, H.; Kecskes, S.; Valentino, L.A. Control of disseminated intravascular coagulation in Klippel-Trenaunay-Weber syndrome using enoxaparin and recombinant activated factor VIIa: a case report (2010), J. Med. Case Rep., 4, 92.
Organisms: Homo sapiens
Cloning: expressed as a recombinant protein
Application: medicine (recombinant coagulation factor VIIa is administered to control acute bleeding in a patient with Klippel-Trenaunay-Weber syndrome)
Names used: factor VIIa

Funami, J.; Hayashi, T.; Nomura, H.; Ding, Q.F.; Ishitsuka-Watanabe, A.; Matsui-Hirai, H.; Ina, K.; Zhang, J.; Yu, Z.Y.; Iguchi, A. Clinical factors such as B-type natriuretic peptide link to factor VII, endothelial NO synthase and estrogen receptor alpha polymorphism in elderly women (2009), Life Sci., 85, 316-321.
Organisms: Homo sapiens
Protein: F7 (P08709)
Variants: R353Q (in an observational study of 93 Japanese women 10 SNPs in relation to thrombosis or atherosclerosis are studied. Factor VII Arg353Gln and higher HDL-cholesterol (HDL-C) are linked to Arg/Arg carriers at higher levels)
Names used: factor VIIa

Persson, E.; Bolt, G.; Steenstrup, T.D.; Ezban, M. Recombinant coagulation factor VIIa--from molecular to clinical aspects of a versatile haemostatic agent (2010), Thromb. Res., 125, 483-489.
Organisms: Homo sapiens
Protein: F7 (P08709)
Natural substrates and products: complex formation with the essential protein cofactor tissue factor
Cofactors: complex formation with the essential protein cofactor tissue factor
Metals and ions: Ca2+ (Ca2+ ions constitute an important cofactor for FVIIa and bind to a total of nine sites, seven in the N-terminal gamma-carboxyglutamic acid (Gla) domain and one each in the first EGF-like and protease domains)
Source tissue: liver; plasma
Post-translational modification: proteolytic modification (FVII is secreted as a single-chain polypeptide and a peptide bond cleavage (after arginine 152) results in the enzymatically active form FVIIa. The two polypeptide chains are referred to as light (152 residues) and heavy (254 residues). The light chain contains an N-terminal gamma-carboxyglutamic acid (Gla) domain, in which all ten Glu residues are posttranslationally-carboxylated)
Variants: 306X (mutation studies show that the interaction between protein cofactor tissue factor and methionine-306 in the serine protease domain of FVIIa triggers the activation process and suggested some ensuing steps on the pathway to the active conformation)
Cloning: for expression as a recombinant protein in baby hamster kidney cells cDNA comprising the entire FVII open reading frame encoding signal peptide, propeptide and the mature FVII protein is inserted into an expression plasmid containing the elements required to direct transcription of the FVII cDNA in mammalian cells. The endogenous signal peptide and propeptide of FVII are necessary for intracellular transport and processing of FVII in the producer cells but are both removed prior to secretion
Purification: purification process starts with pH adjustment of the clarified medium, which is loaded onto an anion-exchange column. Detergent is added to the eluate in order to inactivate enveloped viruses. Subsequently, FVII and FVIIa are affinity purified on a column with a monoclonal antibody recognizing the FVII Gla domain in its functional conformation. Only FVII/FVIIa without propetide and with a functional and sufficiently gamma-carboxylated Gla domain is captured and purified. The eluate from the affinity column is subjected to two anion-exchange chromatography steps
Application: medicine (the therapeutic efficacy and safety of recombinant factor VIIa in haemophilia patients with inhibitors is established in a number of clinical trials which also forms the basis for regulatory approval)
Names used: factor VIIa

Karatela, R.; Sainani, G. Interrelationships of factor VII activity and plasma leptin with insulin resistance in coronary heart disease (2010), Atherosclerosis, 209, 235-240.
Organisms: Homo sapiens
Expression: up-regulated (raised FVIIc activity levels in coronary heart disease are significantly positively correlated with insulin resistance)
Source tissue: blood plasma
Names used: FVIIc

Balandina, A.N.; Shibeko, A.M.; Kireev, D.A.; Novikova, A.A.; Shmirev, I.I.; Panteleev, M.A.; Ataullakhanov, F.I. Positive feedback loops for factor V and factor VII activation supply sensitivity to local surface tissue factor density during blood coagulation (2011), Biophys. J., 101, 1816-1824.
Organisms: Homo sapiens
Natural substrates and products: Factor X + H2O -> Factor Xa + ?
Activators (+): factor Xa (activates the tissue factor-VII complex)
Source tissue: blood plasma
Names used: factor VIIa

Chuansumrit, A.; Teeraratkul, S.; Wanichkul, S.; Treepongkaruna, S.; Sirachainan, N.; Pakakasama, S.; Nuntnarumit, P.; Hongeng, S.; Hongeng, S. Recombinant-activated factor VII for control and prevention of hemorrhage in nonhemophilic pediatric patients (2010), Blood Coagul. Fibrinolysis, 21, 354-362.
Organisms: Homo sapiens
Application: medicine (recombinant factor-activated VII has safety and potential benefit for control and prevention of hemorrhage in pediatric patients without congenital hemophilia)
Names used: recombinant factor-activated VII; rFVIIa

Margaritis, P.; Roy, E.; Faella, A.; Downey, H.D.; Ivanciu, L.; Pavani, G.; Zhou, S.; Bunte, R.M.; High, K.A. Catalytic domain modification and viral gene delivery of activated factor VII confers hemostasis at reduced expression levels and vector doses in vivo (2011), Blood, 117, 3974-3982.
Organisms: Mus musculus
Application: medicine (gene-based FVIIa variants show improved hemostatic efficacy for the treatment of hemophilia. Factor VIIa variants VEAY7 and DVQ30 exhibit increased tissue factor-independent coagulant activity relative to the wild type)
Names used: activated factor VII; FVIIa

Shiraishi, T.; Kadono, S.; Haramura, M.; Kodama, H.; Ono, Y.; Iikura, H.; Esaki, T.; Koga, T.; Hattori, K.; Watanabe, Y.; Sakamoto, A.; Yoshihashi, K.; Kitazawa, T.; Esaki, K.; Ohta, M.; Sato, H.; Kozono, T. Design and synthesis of peptidomimetic factor VIIa inhibitors (2010), Chem. Pharm. Bull., 58, 38-44.
Organisms: Homo sapiens
Protein: F7 (P08709)
Natural substrates and products: Factor X + H2O -> Factor Xa + ?
Inhibitors (-): 3-(3-[(R)-2-[(S)-1-(4-carbamimidoyl-benzylcarbamoyl)-3-carbamoylpropylcarbamoyl]-2-ethanesulfonylamino-ethyl]-1H-indol-5-yloxymethyl)-benzoic acid; 5-(4-carboxybutoxy)-N-(ethylsulfonyl)-D-tryptophyl-N1-(4-carbamimidoylbenzyl)-D-glutamamide; 5-[(3-carboxybenzyl)oxy]-N-(ethylsulfonyl)-D-tryptophyl-N1-(4-carbamimidoylbenzyl)-D-glutamamide; D-prolyl-N-(4-carbamimidoylbenzyl)-L-prolinamide; N-(ethylsulfonyl)-1-methyl-D-tryptophyl-N1-(4-carbamimidoylbenzyl)-D-glutamamide; N-(ethylsulfonyl)-5-hydroxy-D-tryptophyl-N1-(4-carbamimidoylbenzyl)-D-glutamamide; N-(ethylsulfonyl)-5-methoxy-D-tryptophyl-N1-(4-carbamimidoylbenzyl)-D-glutamamide; N-(ethylsulfonyl)-D-tryptophyl-N1-(4-carbamimidoylbenzyl)-L-glutamamide
IC50: 0.000039 mM for 3-(3-[(R)-2-[(S)-1-(4-carbamimidoyl-benzylcarbamoyl)-3-carbamoylpropylcarbamoyl]-2-ethanesulfonylamino-ethyl]-1H-indol-5-yloxymethyl)-benzoic acid (in 500 mM Tris-HCl, pH 7.5, 1.5 M NaCl, 50 mM CaCl2, temperature not specified in the publication); 0.000056 mM for 5-[(3-carboxybenzyl)oxy]-N-(ethylsulfonyl)-D-tryptophyl-N1-(4-carbamimidoylbenzyl)-D-glutamamide (in 500 mM Tris-HCl, pH 7.5, 1.5 M NaCl, 50 mM CaCl2, temperature not specified in the publication); 0.000062 mM for N-(ethylsulfonyl)-D-tryptophyl-N1-(4-carbamimidoylbenzyl)-L-glutamamide (in 500 mM Tris-HCl, pH 7.5, 1.5 M NaCl, 50 mM CaCl2, temperature not specified in the publication); 0.000065 mM for N-(ethylsulfonyl)-5-methoxy-D-tryptophyl-N1-(4-carbamimidoylbenzyl)-D-glutamamide (in 500 mM Tris-HCl, pH 7.5, 1.5 M NaCl, 50 mM CaCl2, temperature not specified in the publication); 0.000069 mM for N-(ethylsulfonyl)-1-methyl-D-tryptophyl-N1-(4-carbamimidoylbenzyl)-D-glutamamide (in 500 mM Tris-HCl, pH 7.5, 1.5 M NaCl, 50 mM CaCl2, temperature not specified in the publication); 0.00014 mM for N-(ethylsulfonyl)-5-hydroxy-D-tryptophyl-N1-(4-carbamimidoylbenzyl)-D-glutamamide (in 500 mM Tris-HCl, pH 7.5, 1.5 M NaCl, 50 mM CaCl2, temperature not specified in the publication); 0.000204 mM for 5-(4-carboxybutoxy)-N-(ethylsulfonyl)-D-tryptophyl-N1-(4-carbamimidoylbenzyl)-D-glutamamide (in 500 mM Tris-HCl, pH 7.5, 1.5 M NaCl, 50 mM CaCl2, temperature not specified in the publication); 0.0024 mM for D-prolyl-N-(4-carbamimidoylbenzyl)-L-prolinamide (in 500 mM Tris-HCl, pH 7.5, 1.5 M NaCl, 50 mM CaCl2, temperature not specified in the publication)
Function: physiological function (FVIIa in complex with tissue factor initiates the extrinsic coagulation pathway)
Names used: FVIIa

Plesner, B.; Westh, P.; Nielsen, A.D. Biophysical characterisation of GlycoPEGylated recombinant human factor VIIa (2011), Int. J. Pharm., 406, 62-68.
Organisms: Homo sapiens
Subunits: x * 50000, SDS-PAGE
Molecular weight: 50000 Da (x * 50000, SDS-PAGE)
Thermal stability: 60 °C (the melting temperature of the recombinant enzyme is at about 60°C. GlycoPEGylation delays the thermally induced aggregation, and slightly increases the unfolding temperature of the protein from 57.7°C to 59°C)
Names used: factor VIIa; FVIIa